Disease: Hypoplastic left heart syndrome
KEGG disease H01272
Category: Congenital malformation

Hypoplastic left heart syndrome (HLHS) is a severe, uniformly fatal congenital heart defect typically characterized by hypoplasia of the left ventricular chamber and aorta in association with stenosis and/or atresia of the mitral and aortic valves. There is now strong evidence implicating multiple genetic loci for HLHS. Potential mutations in at least 4 genes, GJA1, NKX2-5, NOTCH1, and HAND1, have been associated with HLHS.

## Genes
GJA1 (gap junction protein alpha 1)
NKX2-5 (NK2 homeobox 5)
HAND1 (heart and neural crest derivatives expressed 1)

## Pathways
Signaling pathways regulating pluripotency of stem cells (hsa04550)
Gap junction (hsa04540)

## Classification
Human diseases in ICD-11 classification > 20 Developmental anomalies > Structural developmental anomalies primarily affecting one body system > Structural developmental anomalies of the circulatory system > Structural developmental anomaly of heart or great vessels > LA89  Functionally univentricular heart

## Comment
Defects in NOTCH1 are a cause of bicuspid aortic valve. [DS:H00554]

## Cross-references
ICD-11: LA89.3
MeSH: D018636
OMIM: 241550 614435

## References
Grossfeld P et al. Hypoplastic left heart syndrome: new genetic insights. J Am Coll Cardiol 53:1072-4 (2009) doi:10.1016/j.jacc.2008.12.024
Dasgupta C et al. Identification of connexin43 (alpha1) gap junction gene mutations in patients with hypoplastic left heart syndrome by denaturing gradient gel electrophoresis (DGGE). Mutat Res 479:173-86 (2001) PMID:11470490 [GJA1]
Elliott DA et al. Cardiac homeobox gene NKX2-5 mutations and congenital heart disease: associations with atrial septal defect and hypoplastic left heart syndrome. J Am Coll Cardiol 41:2072-6 (2003) PMID:12798584 [NKX2-5]
Reamon-Buettner SM et al. A loss-of-function mutation in the binding domain of HAND1 predicts hypoplasia of the human hearts. Hum Mol Genet 17:1397-405 (2008) PMID:18276607 [HAND1]
